Feist2006_methanogenesis_OptiAcetate (BioModels MODEL5662377562): Reactions with no subsystem (part 3 of 3)
Organism: an unnamed organism
602 reactions.

368. Hydroxymethylglutaryl CoA synthase ir (HMGCOASi)
   Acetoacetyl-CoA + Acetyl-CoA + H2O -> CoA + H+ + Hydroxymethylglutaryl-CoA  (cytosol)

369. Hydroxymethylglutaryl CoA reductase ir (HMGCOARi)
   2 H+ + Hydroxymethylglutaryl-CoA + 2 NADPH -> CoA + R -Mevalonate + 2 NADP+  (cytosol)

370. mevalonate kinase atp (MEVK1), EC 2.7.1.36
   ATP + R -Mevalonate -> R -5-Phosphomevalonate + ADP + H+  (cytosol)

371. phosphomevalonate kinase (PMEVK), EC 2.7.4.2
   R -5-Phosphomevalonate + ATP -> R -5-Diphosphomevalonate + ADP  (cytosol)

372. diphosphomevalonate decarboxylase 2 (DPMVD2)
   R -5-Diphosphomevalonate + H+ -> CO2 + methyl-3-hydroxyl diphosphate  (cytosol)

373. dimethylallyltranstransferase 3-hydroxy (DMATT2)
   Isopentenyl diphosphate + methyl-3-hydroxyl diphosphate -> 3-hydroxy-geranyl diphsophate + Diphosphate  (cytosol)

374. geranyltranstransferase 3-hydroxy (GRTT2)
   3-hydroxy-geranyl diphsophate + Isopentenyl diphosphate -> 3-hydroxy-farnesyl diphosphate + Diphosphate  (cytosol)

375. farnesyltranstransferase 3-hyroxy (FRTT2)
   3-hydroxy-farnesyl diphosphate + Isopentenyl diphosphate -> 3-hydroxy-geranylgeranyl diphosphate + Diphosphate  (cytosol)

376. diphosphomevalonate decarboxylase (DPMVD), EC 4.1.1.33
   R -5-Diphosphomevalonate + ATP -> ADP + CO2 + Isopentenyl diphosphate + Phosphate  (cytosol)

377. acetyl-CoA C-acetyltransferase (ACACT1)
   2 Acetyl-CoA -> Acetoacetyl-CoA + CoA  (cytosol)

378. 7 8-didemethyl-8-hydroxy-5-deazariboflavin synthetase (DMHDRFS)
   3- 4-Hydroxyphenyl pyruvate + 4- 1-D-Ribitylamino -5-aminouracil + H2O + 2 NADP+ -> 7 8-didemethyl-8-hydroxy-5-deazariboflavin + 2 H+ + 2 NADPH + Ammonium + Oxalate  (cytosol)

379. LPPG:Fo 2-phospho-L-lactate transferase (LPFPLT), EC 2.7.8.28
   7 8-didemethyl-8-hydroxy-5-deazariboflavin + lactyl- 2 -diphospho- 5 -guanosine -> coenzyme ferredoxin 420-0 + GMP + H+  (cytosol)

380. oxalate decarboxylase (OXADC), EC 4.1.1.2
   H+ + Oxalate -> CO2 + Formate  (cytosol)

381. formate dehydrogenase (FDH), EC 1.2.1.2
   Formate + NAD+ -> CO2 + NADH  (cytosol)

382. Nicotinate-nucleotide 5-hydroxybenzimidazole phosphoribosyltransferase (NN5HBPRT)
   5-hydroxybenzimidazole + Nicotinate D-ribonucleotide -> N1- 5-Phospho-alpha-D-ribosyl -5-hydroxybenzimidazole + H+ + Nicotinate  (cytosol)

383. alpha-ribazole 5-phosphate phosphatase (RZ5PP2)
   N1- 5-Phospho-alpha-D-ribosyl -5-hydroxybenzimidazole + H2O -> Phosphate + N1- alpha-D-ribosyl -5-hydroxybenzimidazole  (cytosol)

384. NAPRTase rev (NAPRTr)
   H+ + Nicotinate + 5-Phospho-alpha-D-ribose 1-diphosphate <-> Nicotinate D-ribonucleotide + Diphosphate  (cytosol)

385. hypoxanthine phosphoribosyltransferase Hypoxanthine (HXPRT), EC 2.4.2.8
   Hypoxanthine + 5-Phospho-alpha-D-ribose 1-diphosphate -> IMP + Diphosphate  (cytosol)

386. IMP dehydrogenase (IMPD), EC 1.1.1.205
   H2O + IMP + NAD+ -> H+ + NADH + Xanthosine 5 -phosphate  (cytosol)

387. ATP phosphoribosyltransferase (ATPPRT), EC 2.4.2.17
   ATP + 5-Phospho-alpha-D-ribose 1-diphosphate -> Diphosphate + 1- 5-Phosphoribosyl -ATP  (cytosol)

388. phosphoribosyl-ATP pyrophosphatase (PRATPP), EC 3.6.1.31
   H2O + 1- 5-Phosphoribosyl -ATP -> H+ + Diphosphate + 1- 5-Phosphoribosyl -AMP  (cytosol)

389. phosphoribosyl-AMP cyclohydrolase (PRAMPC), EC 3.5.4.19
   H2O + 1- 5-Phosphoribosyl -AMP -> 1- 5-Phosphoribosyl -5- 5-phosphoribosylamino methylideneamino imidazole-4-carboxamide  (cytosol)

390. 1- 5-phosphoribosyl -5- 5-phosphoribosylamino methylideneamino imidazole-4-carboxamide isomerase irreversible (PRMICIi)
   1- 5-Phosphoribosyl -5- 5-phosphoribosylamino methylideneamino imidazole-4-carboxamide -> 5- 5-phospho-1-deoxyribulos-1-ylamino methylideneamino -1- 5-phosphoribosyl imidazole-4-carboxamide  (cytosol)

391. phosphoribosylpyrophosphate phosphatase (PRPPP), EC 3.6.1
   H2O + 5-Phospho-alpha-D-ribose 1-diphosphate -> H+ + Phosphate + D-Ribose 1 5-bisphosphate  (cytosol)

392. ribose 1 5-bisphosphate isomerase (RBPI), EC 5.3.1.29
   D-Ribose 1 5-bisphosphate -> D-Ribulose 1 5-bisphosphate  (cytosol)

393. ribulose-bisphosphate carboxylase (RBPC), EC 4.1.1.39
   CO2 + H2O + D-Ribulose 1 5-bisphosphate -> 2 3-Phospho-D-glycerate + 2 H+  (cytosol)

394. phosphoglycerate kinase (PGK), EC 2.7.2.3
   3-Phospho-D-glycerate + ATP <-> 3-Phospho-D-glyceroyl phosphate + ADP  (cytosol)

395. glyceraldehyde-3-phosphate dehydrogenase (GAPD), EC 1.2.1.12, 1.2.1.59
   3-Phospho-D-glyceroyl phosphate + H+ + NADH -> Glyceraldehyde 3-phosphate + NAD+ + Phosphate  (cytosol)

396. glyceraldehyde-3-phosphate dehydrogenase NAD P + phosphorylating (GAPD_nadp_)
   3-Phospho-D-glyceroyl phosphate + H+ + NADPH -> Glyceraldehyde 3-phosphate + NADP+ + Phosphate  (cytosol)

397. _acylphosphatase (ACYP), EC 3.6.1.7
   3-Phospho-D-glyceroyl phosphate + H2O -> 3-Phospho-D-glycerate + H+ + Phosphate  (cytosol)

398. phosphoglycerate mutase (PGM), EC 5.4.2.1, 5.4.2.11, 5.4.2.12
   D-Glycerate 2-phosphate <-> 3-Phospho-D-glycerate  (cytosol)

399. phosphoglycerate dehydrogenase (PGCD), EC 1.1.1.95
   3-Phospho-D-glycerate + NAD+ -> 3-Phosphohydroxypyruvate + H+ + NADH  (cytosol)

400. phosphoribosylpyrophosphate synthetase (PRPPS), EC 2.7.6.1
   ATP + alpha-D-Ribose 5-phosphate <-> AMP + H+ + 5-Phospho-alpha-D-ribose 1-diphosphate  (cytosol)

401. guanine phosphoribosyltransferase (GUAPRT), EC 2.4.2.22, 2.4.2.7, 2.4.2.8
   Guanine + 5-Phospho-alpha-D-ribose 1-diphosphate -> GMP + Diphosphate  (cytosol)

402. adenine phosphoribosyltransferase (ADPT), EC 2.4.2.7, 2.4.2.8
   Adenine + 5-Phospho-alpha-D-ribose 1-diphosphate -> AMP + Diphosphate  (cytosol)

403. beta-ribofuranosylaminobenzene 5 -phosphate synthase (BRFAPS)
   4-Aminobenzoate + H+ + 5-Phospho-alpha-D-ribose 1-diphosphate -> 4- B-D-ribofuranosyl aminobenzene 5 -phosphate + CO2 + Diphosphate  (cytosol)

404. 7 8 dihydropteroate synthase methanopterin (DHPS3)
   6-hydroxymethyl-dihydropterin pyrophosphate + 4- B-D-ribofuranosyl aminobenzene 5 -phosphate -> 7 8-dihydropterin-6-ylmethyl-4- B-D-ribofuranosyl aminobenzene 5 -phosphate + Diphosphate  (cytosol)

405. prephenate dehydrogenase (PPND), EC 1.3.1.12
   NAD+ + Prephenate -> 3- 4-Hydroxyphenyl pyruvate + CO2 + NADH  (cytosol)

406. thiazole phosphate synthesis (THZPSN)
   ATP + L-Cysteine + 1-deoxy-D-xylulose 5-phosphate + L-Tyrosine -> 4-Hydroxy-benzyl alcohol + 4-Methyl-5- 2-phosphoethyl -thiazole + L-Alanine + AMP + CO2 + H+ + H2O + Diphosphate  (cytosol)

407. Alanyl-tRNA synthetase (ALATRS), EC 6.1.1.7
   L-Alanine + ATP + tRNA Ala -> L-Alanyl-tRNA Ala + AMP + Diphosphate  (cytosol)

408. Cysteine Desulfhydrase (CYSDS), EC 4.4.1.1, 4.4.1.28, 4.4.1.8
   L-Cysteine + H2O -> Hydrogen sulfide + Ammonium + Pyruvate  (cytosol)

409. Cysteinyl-tRNA synthetase (CYSTRS), EC 6.1.1.15, 6.1.1.16
   ATP + L-Cysteine + tRNA Cys -> AMP + L-Cysteinyl-tRNA Cys + Diphosphate  (cytosol)

410. Trans-aconitate methyltransferase (ACONMT), EC 2.1.1.144
   trans-Aconitate + S-Adenosyl-L-methionine -> E-3-carboxy-2-pentenedioate 6-methyl ester + S-Adenosyl-L-homocysteine  (cytosol)

411. precorrin-2 C20-methyltransferase (CPC2MT), EC 2.1.1.151
   S-Adenosyl-L-methionine + cobalt-precorrin 2 -> S-Adenosyl-L-homocysteine + cobalt-precorrin 3 + H+  (cytosol)

412. precorrin-3B C17-methyltransferase (CPC3MT), EC 2.1.1.131
   S-Adenosyl-L-methionine + cobalt-precorrin 3 -> S-Adenosyl-L-homocysteine + cobalt-precorrin 4  (cytosol)

413. precorrin-4 C11-methyltransferase (CPC4MT), EC 2.1.1.133
   S-Adenosyl-L-methionine + cobalt-precorrin 4 -> S-Adenosyl-L-homocysteine + cobalt-precorrin 5 + H+  (cytosol)

414. precorrin-5 C1-methyltransferase (CPC5MT), EC 2.1.1.-
   S-Adenosyl-L-methionine + cobalt-precorrin 5 + H2O -> Acetaldehyde + S-Adenosyl-L-homocysteine + cobalt-precorrin 6 + H+  (cytosol)

415. precorrin-6A reductase (CPC6R), EC 1.3.1.54
   cobalt-precorrin 6 + H+ + NADPH -> cobalt-dihydro-precorrin 6 + NADP+  (cytosol)

416. precorrin-6Y C5 15-methyltransferase decarboxylating (CPC6MT), EC 2.1.1.132
   2 S-Adenosyl-L-methionine + cobalt-dihydro-precorrin 6 -> 2 S-Adenosyl-L-homocysteine + CO2 + cobalt-precorrin 8 + H+  (cytosol)

417. precorrin-8X methylmutase (CPC8MM), EC 5.4.99.60
   cobalt-precorrin 8 <-> Cobyrinate  (cytosol)

418. diphthine synthase (DIPS), EC 2.1.1.98
   S-Adenosyl-L-methionine + 2- 3-Carboxy-3-aminopropyl -L-histidine -> S-Adenosyl-L-homocysteine + 2- 3-Carboxy-3- methylammonio propyl -L-histidine + H+  (cytosol)

419. methionine g-lyase (METGL), EC 4.4.1.11
   H2O + L-Methionine -> 2-Oxobutanoate + Methanethiol + Ammonium  (cytosol)

420. Methionyl-tRNA synthetase (METTRS), EC 6.1.1.10
   ATP + L-Methionine + tRNA Met -> AMP + L-Methionyl-tRNA Met + Diphosphate  (cytosol)

421. sirohydrochlorin cobaltochelatase (SHCHCC), EC 4.99.1.3
   Co2+ + dihydrosirohydrochlorin -> cobalt-precorrin 2 + 3 H+  (cytosol)

422. sirohydrochlorin dehydrogenase NAD (SHCHD2), EC 1.3.1.76
   dihydrosirohydrochlorin + NAD+ -> H+ + NADH + sirohydrochlorin  (cytosol)

423. sirohydrochlorin ferrochetalase (SHCHF), EC 4.99.1.4
   Fe2+ + sirohydrochlorin -> 3 H+ + Siroheme  (cytosol)

424. L-Alanine exchange (EX_ala_L_e_)
   L-Alanine ->  (extracellular)

425. nucleoside-diphosphate kinase ATP:GDP (NDPK1), EC 2.7.4.6
   ATP + GDP <-> ADP + GTP  (cytosol)

426. nucleoside-diphosphate kinase ATP:UDP (NDPK2), EC 2.7.4.6
   ATP + UDP <-> ADP + UTP  (cytosol)

427. UTP-glucose-1-phosphate uridylyltransferase irreversible (GALUi), EC 2.7.7.64, 2.7.7.9
   D-Glucose 1-phosphate + H+ + UTP -> Diphosphate + UDPglucose  (cytosol)

428. glycogen synthase UDPGlc (GLCS2)
   UDPglucose -> glycogen + H+ + UDP  (cytosol)

429. glycogen phosphorylase (GLCP)
   glycogen + Phosphate -> D-Glucose 1-phosphate  (cytosol)

430. _phosphoglucomutase (PGMT), EC 5.4.2.2, 5.4.2.5, 5.4.2.8
   D-Glucose 1-phosphate <-> D-Glucose 6-phosphate  (cytosol)

431. myo-Inositol-1-phosphate synthase (MI1PS), EC 5.5.1.4
   D-Glucose 6-phosphate -> 1D-myo-Inositol 1-phosphate  (cytosol)

432. myo-inositol 1-phosphatase (MI1PP), EC 3.1.3.25
   H2O + 1D-myo-Inositol 1-phosphate -> myo-Inositol + Phosphate  (cytosol)

433. inositol 2-dehydrogenase (INS2D), EC 1.1.1.18
   myo-Inositol + NAD+ -> 2-Inosose + H+ + NADH  (cytosol)

434. glucan 1 4-alpha-glucosidase (GLCGSD)
   glycogen + H2O -> D-Glucose  (cytosol)

435. ADP-specific glucokinase (GK__adp_)
   ADP + D-Glucose -> AMP + D-Glucose 6-phosphate + H+  (cytosol)

436. UDPglucose 6-dehydrogenase (UDPGDr)
   H2O + 2 NAD+ + UDPglucose <-> 3 H+ + 2 NADH + UDP-D-glucuronate  (cytosol)

437. UDPglucose 4-epimerase (UDPG4E), EC 5.1.3.2
   UDPglucose <-> UDPgalactose  (cytosol)

438. galactose-1-phosphate uridylyltransferase (GALT), EC 2.7.7.10, 2.7.7.64
   alpha-D-Galactose 1-phosphate + H+ + UTP <-> Diphosphate + UDPgalactose  (cytosol)

439. nucleoside-triphosphatase UTP (NTP7), EC 3.1.3.2, 3.6.1.15, 3.6.1.39
   H2O + UTP -> H+ + Phosphate + UDP  (cytosol)

440. CTP synthase NH3 (CTPS1), EC 6.3.4.2
   ATP + Ammonium + UTP -> ADP + CTP + 2 H+ + Phosphate  (cytosol)

441. aldehyde dehydrogenase formaldehyde NAD (ALDD1), EC 1.2.1.46
   Formaldehyde + H2O + NAD+ -> Formate + 2 H+ + NADH  (cytosol)

442. HCO3 equilibration reaction (HCO3E), EC 4.2.1.1
   CO2 + H2O <-> H+ + Bicarbonate  (cytosol)

443. Phenylacetic acid exchange (EX_pac_e_)
   Phenylacetic acid ->  (extracellular)

444. _phosphomannomutase (PMANM), EC 5.4.2.8
   D-Mannose 1-phosphate <-> D-Mannose 6-phosphate  (cytosol)

445. monomethylamine exchange (EX_mma_e_)
   monomethylamine ->  (extracellular)

446. 5 -methylthioadenosine phosphorylase (MTAP), EC 2.4.2.28
   5-Methylthioadenosine + Phosphate -> 5-Methylthio-5-deoxy-D-ribose 1-phosphate + Adenine  (cytosol)

447. adenine deaminase (ADD), EC 3.5.4.2
   Adenine + H+ + H2O -> Hypoxanthine + Ammonium  (cytosol)

448. Mg-protoporphyrin IX magnesium-lyase (MPML), EC 6.6.1.1
   ATP + H2O + magnesium + Protoporphyrin <-> ADP + 3 H+ + Magnesium protoporphyrin + Phosphate  (cytosol)

449. N2 exchange (EX_n2_e_)
   nitrogen <->  (extracellular)

450. Thiamin exchange (EX_thm_e_)
   Thiamin ->  (extracellular)

451. Nicotinate exchange (EX_nac_e_)
   Nicotinate <->  (extracellular)

452. Methane exchange (EX_ch4_e_)
   methane ->  (extracellular)

453. Methanethiol exchange (EX_ch4s_e_)
   Methanethiol ->  (extracellular)

454. Leucyl-tRNA synthetase (LEUTRS), EC 6.1.1.4
   ATP + L-Leucine + tRNA Leu -> AMP + L-Leucyl-tRNA Leu + Diphosphate  (cytosol)

455. 6-pyruvoyltetrahydropterin synthase (PTHPS), EC 4.2.3.12
   2-Amino-4-hydroxy-6- erythro-1 2 3-trihydroxypropyl dihydropteridine triphosphate -> 6-Pyruvoyl-5 6 7 8-tetrahydropterin + Inorganic triphosphate  (cytosol)

456. Mg exchange (EX_mg2_e_)
   magnesium ->  (extracellular)

457. _ribokinase (RBK), EC 2.7.1.15
   ATP + D-Ribose -> ADP + H+ + alpha-D-Ribose 5-phosphate  (cytosol)

458. ribose-5-phosphate isomerase (RPI), EC 5.3.1.6
   alpha-D-Ribose 5-phosphate <-> D-Ribulose 5-phosphate  (cytosol)

459. ribulose 5-phosphate 3-epimerase (RPE), EC 5.1.3.1
   D-Ribulose 5-phosphate <-> D-Xylulose 5-phosphate  (cytosol)

460. 3 4-Dihydroxy-2-butanone-4-phosphate synthase (DB4PS), EC 4.1.99.12
   D-Ribulose 5-phosphate -> 3 4-dihydroxy-2-butanone 4-phosphate + Formate + H+  (cytosol)

461. riboflavin synthase (RBFSa), EC 2.5.1.78, 2.5.1.9
   4- 1-D-Ribitylamino -5-aminouracil + 3 4-dihydroxy-2-butanone 4-phosphate -> 6 7-Dimethyl-8- 1-D-ribityl lumazine + 2 H2O + Phosphate  (cytosol)

462. riboflavin synthase (RBFSb), EC 2.5.1.9
   2 6 7-Dimethyl-8- 1-D-ribityl lumazine -> 4- 1-D-Ribitylamino -5-aminouracil + Riboflavin  (cytosol)

463. 5-hydroxybenzimidazole synthase (5HBZIDS)
   Riboflavin -> 5-hydroxybenzimidazole + unknown riboflavin degradation product  (cytosol)

464. yUMP synthetase (YUMPS)
   alpha-D-Ribose 5-phosphate + Uracil <-> H2O + Pseudouridine 5 -phosphate  (cytosol)

465. H2 exchange (EX_h2_e_)
   H2 ->  (extracellular)

466. atrazine chlorohydrolase (ATRZCH), EC 3.8.1.8
   Atrazine + H2O -> Chloride + H+ + Hydroxyatrazine  (cytosol)

467. Fe2+ exchange (EX_fe2_e_)
   Fe2+ ->  (extracellular)

468. Ethanolamine exchange (EX_etha_e_)
   Ethanolamine ->  (extracellular)

469. hydroxyethylthiazole kinase (HETZK), EC 2.7.1.50
   4-Methyl-5- 2-hydroxyethyl -thiazole + ATP -> 4-Methyl-5- 2-phosphoethyl -thiazole + ADP + H+  (cytosol)

470. 6-aminohexanoate-dimer hydrolase (AHXDH), EC 3.5.1.46
   N- 6-Aminohexanoyl -6-aminohexanoate + H2O -> 2 6-Aminohexanoate  (cytosol)

471. 4-Hydroxyphenylacetate exchange (EX_4hphac_e_)
   4-Hydroxyphenylacetate ->  (extracellular)

472. Dimethyl sulfide exchange (EX_dms_e_)
   Dimethyl sulfide ->  (extracellular)

473. Phosphate exchange (EX_pi_e_)
   Phosphate <->  (extracellular)

474. nicotinamide-nucleotide adenylyltransferase (NMNAT), EC 2.7.7.1, 2.7.7.18
   ATP + H+ + NMN -> NAD+ + Diphosphate  (cytosol)

475. Ni2+ exchange (EX_ni2_e_)
   nickel <->  (extracellular)

476. Carbon monoxide exchange (EX_co_e_)
   Carbon monoxide ->  (extracellular)

477. ATP maintenance requirement (ATPM), EC 3.6.1.15, 3.6.1.3, 3.6.1.5
   ATP + H2O -> ADP + H+ + Phosphate  (cytosol)

478. nitrite Reductase NADH (NTRIR2x), EC 1.7.1.15, 1.7.1.4
   5 H+ + 3 NADH + Nitrite -> 2 H2O + 3 NAD+ + Ammonium  (cytosol)

479. nitrite Reductase NADPH (NTRIR2y), EC 1.7.1.4
   5 H+ + 3 NADPH + Nitrite -> 2 H2O + 3 NADP+ + Ammonium  (cytosol)

480. glutathione oxidoreductase (GTHOr), EC 1.8.1.7
   Oxidized glutathione + H+ + NADPH <-> 2 Reduced glutathione + NADP+  (cytosol)

481. 3-isopropylmalate dehydratase (IPPMIa), EC 4.2.1.33
   3-Carboxy-2-hydroxy-4-methylpentanoate <-> 2-Isopropylmaleate + H2O  (cytosol)

482. acid phosphatase FMN (ACP1_FMN_)
   FMN + H2O -> Phosphate + Riboflavin  (cytosol)

483. Riboflavin exchange (EX_ribflv_e_)
   Riboflavin ->  (extracellular)

484. 3-isopropylmalate dehydrogenase (IPMD), EC 1.1.1.85
   3-Carboxy-2-hydroxy-4-methylpentanoate + NAD+ -> 3-Carboxy-4-methyl-2-oxopentanoate + H+ + NADH  (cytosol)

485. 2-Oxo-4-methyl-3-carboxypentanoate decarboxylation (OMCDC), EC 1.1.1.85
   3-Carboxy-4-methyl-2-oxopentanoate + H+ -> 4-Methyl-2-oxopentanoate + CO2  (cytosol)

486. _cobaltochelatase (COCHL), EC 6.6.1.2
   ATP + Co2+ + H2O + Hydrogenobyrinate a c diamide -> ADP + Cob II yrinate a c diamide + 2 H+ + Phosphate  (cytosol)

487. dCMP deaminase (DCMPDA), EC 3.5.4.12
   dCMP + H+ + H2O <-> dUMP + Ammonium  (cytosol)

488. Glycine betaine exchange (EX_glyb_e_)
   Glycine betaine ->  (extracellular)

489. Ammonia exchange (EX_nh4_e_)
   Ammonium <->  (extracellular)

490. Acetate exchange (EX_ac_e_)
   Acetate <->  (extracellular)

491. Cobinamide exchange (EX_cbi_e_)
   Cobinamide ->  (extracellular)

492. alkaline phosphatase Dihydroneopterin (AKP1), EC 3.1.3.1
   2-Amino-4-hydroxy-6- erythro-1 2 3-trihydroxypropyl dihydropteridine triphosphate + 3 H2O -> Dihydroneopterin + 2 H+ + 3 Phosphate  (cytosol)

493. dihydroneopterin aldolase (DHNPA2)
   Dihydroneopterin -> 6-hydroxymethyl dihydropterin + Glycolaldehyde  (cytosol)

494. 6-hydroxymethyl-dihydropterin pyrophosphokinase (HPPK2), EC 2.7.6.3
   6-hydroxymethyl dihydropterin + ATP -> 6-hydroxymethyl-dihydropterin pyrophosphate + AMP + H+  (cytosol)

495. dihydropteroate synthase (DHPS2), EC 2.5.1.15
   4-Aminobenzoate + 6-hydroxymethyl-dihydropterin pyrophosphate -> Dihydropteroate + Diphosphate  (cytosol)

496. Mn2+ exchange (EX_mn2_e_)
   Mn2+ ->  (extracellular)

497. Trimethylamine exchange (EX_tma_e_)
   trimethylamine ->  (extracellular)

498. Fe3+ exchange (EX_fe3_e_)
   Fe3+ ->  (extracellular)

499. K+ exchange (EX_k_e_)
   potassium ->  (extracellular)

500. cob I alamin-HBI adenosyltransferase (CBLAT2)
   ATP + Cob I alamin-HBI + H+ -> Adenosylcobalamin-HBI + Inorganic triphosphate  (cytosol)

501. Hydrogen sulfide exchange (EX_h2s_e_)
   -> Hydrogen sulfide  (extracellular)

502. hexokinase D-fructose:ATP (HEX7), EC 2.7.1.1, 2.7.1.4
   ATP + D-Fructose -> ADP + D-Fructose 6-phosphate + H+  (cytosol)

503. Cob I alamin exchange (EX_cbl1_e_)
   Cob I alamin ->  (extracellular)

504. inorganic diphosphatase (PPA), EC 3.6.1.1
   H2O + Diphosphate -> H+ + 2 Phosphate  (cytosol)

505. folate reductase (FOLR2), EC 1.5.1.3
   Folate + NADPH -> 7 8-Dihydrofolate + NADP+  (cytosol)

506. Cadmium exchange (EX_cd2_e_)
   Cadmium ->  (extracellular)

507. Folate exchange (EX_fol_e_)
   Folate ->  (extracellular)

508. Cytosine deaminase (CSND), EC 3.5.4.1
   Cytosine + H+ + H2O -> Ammonium + Uracil  (cytosol)

509. deoxyuridine phosphorylase (DURIPP), EC 2.4.2.1, 2.4.2.2, 2.4.2.3
   Deoxyuridine + Phosphate <-> 2-Deoxy-D-ribose 1-phosphate + Uracil  (cytosol)

510. thymidine phosphorylase (TMDPP), EC 2.4.2.2, 2.4.2.4
   Phosphate + Thymidine <-> 2-Deoxy-D-ribose 1-phosphate + Thymine  (cytosol)

511. Glycine exchange (EX_gly_e_)
   Glycine ->  (extracellular)

512. L-Valine exchange (EX_val_L_e_)
   L-Valine ->  (extracellular)

513. thymidine kinase ATP:thymidine (TMDK1), EC 2.7.1.145, 2.7.1.21
   ATP + Thymidine -> ADP + dTMP + H+  (cytosol)

514. Indole-3-acetate exchange (EX_ind3ac_e_)
   Indole-3-acetate ->  (extracellular)

515. Calcium exchange (EX_ca2_e_)
   Calcium ->  (extracellular)

516. Glycerol exchange (EX_glyc_e_)
   Glycerol ->  (extracellular)

517. NAD kinase (NADK), EC 2.7.1.23
   ATP + NAD+ -> ADP + H+ + NADP+  (cytosol)

518. adenylate kinase (ADK1), EC 2.7.4.3
   AMP + ATP <-> 2 ADP  (cytosol)

519. adentylate kinase GTP (ADK3), EC 2.7.4.10, 2.7.4.4
   AMP + GTP <-> ADP + GDP  (cytosol)

520. Sodium exchange (EX_na1_e_)
   Sodium <->  (extracellular)

521. Pyruvate exchange (EX_pyr_e_)
   Pyruvate ->  (extracellular)

522. Biotin exchange (EX_btn_e_)
   Biotin ->  (extracellular)

523. Zinc exchange (EX_zn2_e_)
   Zinc ->  (extracellular)

524. polyphosphate kinase (PPK2)
   ATP + Diphosphate -> ADP + Inorganic triphosphate  (cytosol)

525. Propionate kinase (PPAKr), EC 2.7.2.15
   ADP + Propanoyl phosphate <-> ATP + Propionate n-C3:0  (cytosol)

526. acetyl-CoA synthase propionate (ACS2), EC 6.2.1.17
   ATP + CoA + Propionate n-C3:0 -> AMP + Propanoyl-CoA + Diphosphate  (cytosol)

527. 4-Aminobenzoate exchange (EX_4abz_e_)
   4-Aminobenzoate <->  (extracellular)

528. R -Acetoin exchange (EX_actn_R_e_)
   R -Acetoin ->  (extracellular)

529. L-Leucine exchange (EX_leu_L_e_)
   L-Leucine ->  (extracellular)

530. superoxide dismutase (SPODM), EC 1.15.1.1
   2 H+ + 2 Superoxide anion -> Hydrogen peroxide + O2  (cytosol)

531. D-Gluconate exchange (EX_glcn_e_)
   D-Gluconate ->  (extracellular)

532. H2O exchange (EX_h2o_e_)
   H2O <->  (extracellular)

533. 4-carboxymuconolactone decarboxylase (CMLDC), EC 4.1.1.44
   2-Carboxy-2 5-dihydro-5-oxofuran-2-acetate -> 5-Oxo-4 5-dihydrofuran-2-acetate + CO2 + H+  (cytosol)

534. Co2+ exchange (EX_cobalt2_e_)
   Co2+ <->  (extracellular)

535. Citrate exchange (EX_cit_e_)
   Citrate ->  (extracellular)

536. dihydropyrimidinase 5 6-dihydrouracil (DHPM1), EC 3.5.2.2
   5 6-dihydrouracil + H2O -> N-Carbamoyl-beta-alanine + H+  (cytosol)

537. dihydropyrimidinase dihydrothymine (DHPM2), EC 3.5.2.2
   5 6-Dihydrothymine + H2O -> 3-Ureidoisobutyrate + H+  (cytosol)

538. unknown riboflavin degradation product exchange (EX_unknown_rbfdeg_e_)
   unknown riboflavin degradation product ->  (extracellular)

539. _catalase (CAT), EC 1.11.1.21, 1.11.1.6
   2 Hydrogen peroxide -> 2 H2O + O2  (cytosol)

540. Chloride exchange (EX_cl_e_)
   Chloride ->  (extracellular)

541. GTP cyclohydrolase III (GTPCIII)
   GTP + 2 H2O -> Formate + H+ + triaminopyrimidine triphosphate  (cytosol)

542. triaminopyrimidine triphosphate phosphomutase (TAPTPPM)
   triaminopyrimidine triphosphate -> 7 8-dihydronepterin 2 :3 -cyclicphosphate + H2O + Diphosphate  (cytosol)

543. 7 8-dihydronepterin 2 :3 -cyclicphosphate hydrolase (DHPCPH)
   7 8-dihydronepterin 2 :3 -cyclicphosphate + H2O -> Dihydroneopterin monophosphate + H+  (cytosol)

544. Dihydroneopterin monophosphate dephosphorylase (DNMPPA), EC 3.6.1, 3.6.1.-
   Dihydroneopterin monophosphate + H2O -> Dihydroneopterin + Phosphate  (cytosol)

545. triaminopyrimidine triphosphate phosphorilase (TAPTPP)
   H2O + triaminopyrimidine triphosphate -> 2 5-Diamino-6-hydroxy-4- 5 -phosphoribosylamino -pyrimidine + H+ + Diphosphate  (cytosol)

546. 2 5-diamino-6-ribosylamino-4 3H -pyrimidinone 5 -phosphate reductase (DROPPRx)
   2 5-Diamino-6-hydroxy-4- 5 -phosphoribosylamino -pyrimidine + H+ + NADH -> 2 5-diamino-6-ribitylamino-4 3H -pyrimidinone 5 -phosphate + NAD+  (cytosol)

547. 2 5-diamino-6-ribitylamino-4 3H -pyrimidinone 5 -phosphate deaminase (DRTPPD)
   2 5-diamino-6-ribitylamino-4 3H -pyrimidinone 5 -phosphate + H+ + H2O -> 5-Amino-6- 5 -phosphoribitylamino uracil + Ammonium  (cytosol)

548. pyrimidine phosphatase (PMDPHT), EC 3.1.3.-, 3.1.3.104
   5-Amino-6- 5 -phosphoribitylamino uracil + H2O -> 4- 1-D-Ribitylamino -5-aminouracil + Phosphate  (cytosol)

549. 2 5-diamino-6-ribosylamino-4 3H -pyrimidinone 5 -phosphate reductase nadph (DROPPRy)
   2 5-Diamino-6-hydroxy-4- 5 -phosphoribosylamino -pyrimidine + H+ + NADPH -> 2 5-diamino-6-ribitylamino-4 3H -pyrimidinone 5 -phosphate + NADP+  (cytosol)

550. 2-phosphoglycerate kinase (2PGK), EC 2.7.2.-
   D-Glycerate 2-phosphate + ATP -> 2 3-Disphospho-D-glycerate + ADP + H+  (cytosol)

551. cyclic 2 3-diphosphoglycerate synthase (CDPGS), EC 4.6.1.-
   2 3-Disphospho-D-glycerate + ATP + H+ -> ADP + Cyclic 2 3-bisphospho-D-glycerate + Phosphate  (cytosol)

552. cyclic 2 3-diphosphoglycerate hydrolase (CDPGH)
   Cyclic 2 3-bisphospho-D-glycerate + H2O -> 2 3-Disphospho-D-glycerate + 2 H+  (cytosol)

553. Diphosphoglycerate phosphatase (DPGase)
   2 3-Disphospho-D-glycerate + H2O -> 3-Phospho-D-glycerate + Phosphate  (cytosol)

554. tyrosyl-tRNA synthetase (TYRTRS), EC 6.1.1.1
   ATP + tRNA Tyr + L-Tyrosine -> AMP + Diphosphate + L-Tyrosyl-tRNA Tyr  (cytosol)

555. nucleoside-triphosphatase ATP (NTP1), EC 3.6.1.15, 3.6.1.3, 3.6.1.5
   ATP + H2O -> ADP + H+ + Phosphate  (cytosol)

556. Sulfite exchange (EX_so3_e_)
   Sulfite <->  (extracellular)

557. nucleoside-triphosphatase GTP (NTP3), EC 3.6.1.15, 3.6.1.5, 3.6.5.1
   GTP + H2O -> GDP + H+ + Phosphate  (cytosol)

558. phenylacetate-CoA ligase hydroxyphenylacetate (PACCOAL2), EC 6.2.1.-
   4-Hydroxyphenylacetate + ATP + CoA -> AMP + 4-Hydroxyphenylacetyl-CoA + Diphosphate  (cytosol)

559. phenylacetate-CoA ligase indoleacetate (PACCOAL3)
   ATP + CoA + Indole-3-acetate -> AMP + S-2- indol-3-yl acetyl-CoA + Diphosphate  (cytosol)

560. homoserine kinase (HSK), EC 2.7.1.39
   ATP + L-Homoserine -> ADP + H+ + O-Phospho-L-homoserine  (cytosol)

561. threonine synthase (THRS), EC 4.2.3.1
   H2O + O-Phospho-L-homoserine -> Phosphate + L-Threonine  (cytosol)

562. threonine-phosphate synthase (THRPS)
   ATP + L-Threonine -> ADP + H+ + L-Threonine O-3-phosphate  (cytosol)

563. threonine-phosphate decarboxylase (THRPD)
   H+ + L-Threonine O-3-phosphate -> D-1-Aminopropan-2-ol O-phosphate + CO2  (cytosol)

564. Threonyl-tRNA synthetase (THRTRS), EC 6.1.1.3
   ATP + L-Threonine + tRNA Thr -> AMP + Diphosphate + L-Threonyl-tRNA Thr  (cytosol)

565. R -Pantothenate exchange (EX_pnto_R_e_)
   R -Pantothenate ->  (extracellular)

566. cob I alamin degradation (CBLD)
   Cob I alamin -> Cobinamide + unknown degradation product of cbl1 for adocbl-HBI synthesis  (cytosol)

567. Dimethylamine exchange (EX_dma_e_)
   dimethylamine ->  (extracellular)

568. Molybdate exchange (EX_mobd_e_)
   Molybdate ->  (extracellular)

569. L-Glutamate exchange (EX_glu_L_e_)
   L-Glutamate ->  (extracellular)

570. H+ exchange (EX_h_e_)
   H+ <->  (extracellular)

571. phenylacetate-CoA ligase (PACCOAL), EC 6.2.1.30
   ATP + CoA + Phenylacetic acid -> AMP + Phenylacetyl-CoA + Diphosphate  (cytosol)

572. mannose-1-phosphate guanylyltransferase GDP reversible (MAN1PT2r)
   GDP + H+ + D-Mannose 1-phosphate <-> GDP-D-mannose + Phosphate  (cytosol)

573. GDP-D-mannose dehydratase (GMAND), EC 4.2.1.47
   GDP-D-mannose -> GDP-4-dehydro-6-deoxy-D-mannose + H2O  (cytosol)

574. GDP-4-dehydro-6-deoxy-D-mannose epimerase (GDMANE), EC 5
   GDP-4-dehydro-6-deoxy-D-mannose -> GDP-4-oxo-L-fucose  (cytosol)

575. GDP-4-oxo-L-fucose reductase (GOFUCR), EC 1.1.1.271
   GDP-4-oxo-L-fucose + H+ + NADPH -> GDP-L-fucose + NADP+  (cytosol)

576. adenylate cyclase (ADNCYC), EC 4.6.1.1
   ATP -> cAMP + Diphosphate  (cytosol)

577. orotidine-5 -phosphate decarboxylase (OMPDC), EC 4.1.1.23
   H+ + Orotidine 5 -phosphate -> CO2 + UMP  (cytosol)

578. UMP kinase (UMPK), EC 2.7.4.14, 2.7.4.22, 2.7.4.4
   ATP + UMP <-> ADP + UDP  (cytosol)

579. uridylate kinase UMP (URIDK1)
   ATP + UMP -> ADP + UDP  (cytosol)

580. Cob I alamin-HBI exchange (EX_cbl1hbi_e_)
   Cob I alamin-HBI ->  (extracellular)

581. Cu2+ exchange (EX_cu2_e_)
   Cu2+ ->  (extracellular)

582. Isoleucyl-tRNA synthetase (ILETRS), EC 6.1.1.5
   ATP + L-Isoleucine + tRNA Ile -> AMP + L-Isoleucyl-tRNA Ile + Diphosphate  (cytosol)

583. 2-phospho-L-lactate synthase (2PLS)
   GTP + L-Lactate -> 2-phospho-L-lactate + GDP + H+  (cytosol)

584. LPPG synthetase (LPPGS), EC 2.7.7.68
   2-phospho-L-lactate + GTP + H+ -> lactyl- 2 -diphospho- 5 -guanosine + Diphosphate  (cytosol)

585. L-Proline exchange (EX_pro_L_e_)
   L-Proline ->  (extracellular)

586. S -2-Acetolactate exchange (EX_alac_S_e_)
   S -2-Acetolactate ->  (extracellular)

587. L-Lysine exchange (EX_lys_L_e_)
   L-Lysine ->  (extracellular)

588. Valyl-tRNA synthetase (VALTRS), EC 6.1.1.9
   ATP + tRNA Val + L-Valine -> AMP + Diphosphate + L-Valyl-tRNA Val  (cytosol)

589. Thiosulfate exchange (EX_tsul_e_)
   Thiosulfate ->  (extracellular)

590. Urea exchange (EX_urea_e_)
   Urea ->  (extracellular)

591. D-Glyceraldehyde exchange (EX_glyald_e_)
   D-Glyceraldehyde ->  (extracellular)

592. Sulfate exchange (EX_so4_e_)
   Sulfate ->  (extracellular)

593. Sulfur exchange (EX_s_e_)
   Sulfur ->  (extracellular)

594. dihydroxy-acid dehydratase 2 3-dihydroxy-3-methylbutanoate (DHAD1), EC 4.2.1.9
   R -2 3-Dihydroxy-3-methylbutanoate -> 3-Methyl-2-oxobutanoate + H2O  (cytosol)

595. Phenylalanyl-tRNA synthetase (PHETRS), EC 6.1.1.20
   ATP + L-Phenylalanine + tRNA Phe -> AMP + L-Phenylalanyl-tRNA Phe + Diphosphate  (cytosol)

596. Phosphoglycolate phosphatase (PGLYCP), EC 3.1.3.18
   2-Phosphoglycolate + H2O -> Glycolate + Phosphate  (cytosol)

597. Glycolaldehyde exchange (EX_gcald_e_)
   Glycolaldehyde ->  (extracellular)

598. methanol exchange (EX_meoh_e_)
   Methanol ->  (extracellular)

599. CO2 exchange (EX_co2_e_)
   CO2 <->  (extracellular)

600. L-Cysteine exchange (EX_cys_L_e_)
   L-Cysteine <->  (extracellular)

601. nucleoside-diphosphate kinase ATP:IDP (NDPK9), EC 2.7.4.6
   ATP + IDP <-> ADP + ITP  (cytosol)

602. adentylate kinase ITP (ADK4)
   AMP + ITP <-> ADP + IDP  (cytosol)